Acrylyl-CoA (cpd00663) in ModelSEED biochemistry

formula C24H34N7O17P3S, charge -4, mass 818.0; SMILES C=CC(=O)SCCNC(=O)CCNC(=O)[C@H](O)C(C)(C)COP(=O)([O-])OP(=O)([O-])OC[C@H]1O[C@@H](n2cnc3c(N)ncnc32)[C@H](O)[C@@H]1OP(=O)([O-])[O-]; InChIKey POODSGUMUCVRTR-IEXPHMLFSA-J

Synonyms: 3'-phosphonatoadenosine 5'-(3-{(3R)-3-hydroxy-2,2-dimethyl-4-oxo-4-[(3-oxo-3-{[2-(prop-2-enoylsulfanyl)ethyl]amino}propyl)amino]butyl} diphosphate); Acryloyl-CoA; Propenoyl-CoA; acryloyl-CoA; acrylyl-coenzyme A; propenoyl-CoA

KEGG C00894; MetaCyc ACRYLYL-COA; ChEBI 57367; BiGG pp2coa, prpncoa

Formed in:
- Lactoyl-CoA <=> H2O + Acrylyl-CoA (rxn02123, EC 4.2.1.54)
- 3-Hydroxypropanoyl-CoA <=> H2O + Acrylyl-CoA (rxn02181, EC 4.2.1.116, 4.2.1.17)
- beta-Alanyl-CoA <=> NH3 + Acrylyl-CoA (rxn02182, EC 4.3.1.6)
- Acetyl-CoA + Acrylate <=> Acetate + Acrylyl-CoA (rxn03799, EC 2.8.3.12)
- Propionyl-CoA + Electron-transferring flavoprotein <=> Acrylyl-CoA + Reduced electron-transferring flavoprotein (rxn06691, EC 1.3.99.3)
- D-lactoyl-CoA <=> H2O + Acrylyl-CoA (rxn20023, EC 4.2.1.54)
- Propionyl-CoA + ETF-Oxidized <=> Acrylyl-CoA + ETF-Reduced (rxn20618, EC 1.3.8.-, 1.3.99.3)
- NAD + H+ + Propionyl-CoA + ETF-Oxidized <=> NADH + Acrylyl-CoA + ETF-Reduced (rxn25007, EC 1.3.8.-, 1.3.99.3)
- Lactoyl-CoAs <=> H2O + Acrylyl-CoA (rxn25961, EC 4.2.1.54)
- NAD + Propionyl-CoA + Oxidized-Flavoproteins <=> NADH + H+ + Acrylyl-CoA + Reduced electron-transferring flavoprotein (rxn32992, EC 1.3.99.3)
- O2 + Propionyl-CoA => H2O2 + Acrylyl-CoA (rxn42517)
- NADP + L-methylmalonyl-CoA <=> NADPH + CO2 + Acrylyl-CoA (rxn43157, EC 1.3.1.85)
- H+ + Propionyl-CoA + oxidized [electron-transfer flavoprotein] <=> Acrylyl-CoA + Reduced electron-transferring flavoprotein (rxn49994)
- NADP + D-methylmalonyl-CoA <=> NADPH + CO2 + Acrylyl-CoA (rxn54832)
- ATP + CoA + Acrylate <=> PPi + AMP + Acrylyl-CoA (rxn57192)
Consumed in:
- NADPH + H+ + Acrylyl-CoA => NADP + Propionyl-CoA (rxn00668, EC 1.3.1.-, 1.3.1.84)
- Acrylyl-CoA + FADH2 => FAD + Propionyl-CoA (rxn00673, EC 1.3.99.3)
- H2O + Acrylyl-CoA => CoA + H+ + Acrylate (rxn21285)
- 2 H2O + Acrylyl-CoA => CoA + H+ + Hydracrylic acid (rxn21286)
- NADH + Acrylyl-CoA + ETF-REDUCED <=> NAD + Propionyl-CoA + ETF-OXIDIZED (rxn28403, EC 1.3.99.3)
- NADH + H+ + Acrylyl-CoA => NAD + Propionyl-CoA (rxn40050, EC 1.3.1.95)